Comparing CGN death induced by NSC23766 and ToxB
Neuronal Apoptosis Induced by Selective Inhibition of Rac GTPase versus Global Suppression of Rho Family GTPases Is Mediated by Alterations in Distinct Mitogen-activated Protein Kinase Signaling Cascades. Trisha R. Stankiewicz, et al. J Biol Chem. 2015 Apr 10;290(15):9363-9376. PMC4392244, FIGURE 9

Comparing CGN death induced by NSC23766 and ToxB. The schematic illustrates the Rac-dependent signaling cascades examined in this study. A, pathway regulated by the Rho GTPases Rac, Rho, and Cdc42. B, pathway regulated by the specific pool of Rac activated by the GEFs Tiam1 and Trio. Dashed lines represent hypothesized effects. Our findings suggest that targeted inhibition of the specific pool of Rac activated by the GEFs Tiam1 and Trio promotes CGN death through an alternative pathway to that employed by the broad-spectrum Rho family inhibitor ToxB. These pathways diverge downstream of PAK, with NSC23766 repressing the MEK5/ERK5 signaling cascade, whereas ToxB inhibits MEK1/2 and ERK1/2. ToxB also induces the activation of JNK/c-Jun, a pathway that is not activated by NSC23766. ToxB ultimately results in decreased degradation and enhanced transcription of Bim, whereas NSC23766 promotes the dephosphorylation, mitochondrial localization, and induction of Bad.

Automatic matches of the figure's words to Homo sapiens gene names (unchecked): RHO, CDC42, TIAM1, TRIO, PAK2, PAK3, PAK1, BAD
